# metalloproteinase inhibitor 3
KEGG ortholog K16866
Symbol: TIMP3

Pathways
- Proteoglycans in cancer (map05205)
- MicroRNAs in cancer (map05206)

Diseases
- Sorsby fundus dystrophy (H00732)

Functional classification
- KEGG Orthology (KO) > Brite Hierarchies > Protein families: metabolism > Peptidases and inhibitors
- Peptidases and inhibitors > Peptidase inhibitors > Family I35: timp family

Genes in model organisms
- Homo sapiens (human): TIMP3
- Mus musculus (house mouse): Timp3
- Drosophila melanogaster (fruit fly): Timp
- Rattus norvegicus (rat): Timp3
- Danio rerio (zebrafish): 101885062

Cross-references
- GO: 0008191

References
- Wilde CG et al. Cloning and characterization of human tissue inhibitor of metalloproteinases-3. DNA Cell Biol 13:711-8 (1994) PMID:7772252
